# Serine protease HTRA3 (gene HTRA3, UniProt P83110, HMDBP14547); also called High-temperature requirement factor A3, Pregnancy-related serine protease

Organism: Homo sapiens
EC: 3.4.21.-
Specific function: Serine protease that cleaves beta-casein/CSN2 as well as several extracellular matrix (ECM) proteoglycans such as decorin/DCN, biglycan/BGN and fibronectin/FN1. Inhibits signaling mediated by TGF-beta family proteins possibly indirectly by degradation of these ECM proteoglycans (By similarity). May act as a tumor suppressor. Negatively regulates, in vitro, trophoblast invasion during placental development and may be involved in the development of the placenta in vivo. May also have a role in ovarian development, granulosa cell differentiation and luteinization (PubMed:21321049, PubMed:22229724).
Domains: Kazal_2 (PF07648), IGFBP; (PF00219), PDZ_6 (PF17820)

## Associated metabolites
TGF-beta

## Gene Ontology
Biological process: proteolysis; negative regulation of transforming growth factor beta receptor signaling pathway; negative regulation of BMP signaling pathway
Cellular component: extracellular region
Molecular function: serine-type peptidase activity; identical protein binding; endopeptidase activity; serine-type endopeptidase activity; insulin-like growth factor binding

## References
PMID 15815621, PMID 15489334, PMID 12513693, PMID 16650464, PMID 19424634, PMID 22229724, PMID 17962403, PMID 26110759